RORA (Homo sapiens): relations recorded in PhosphoSitePlus

RORA has its phosphorylation controlled by CSNK1A1 [PMID 30025153, 32686824, 34157297]; MAPK1 [PMID 17512500]; PRKCA [PMID 20122401, 30025153, 32686824, 34157297].